Possible Homo sapiens genes, matched automatically to the figure's text: ITGAM, ITGAL, JAM3, ITGB2, ITGB4, JAM2, ITGB1, MMP9, ICAM1, CDH5
Possible Mus musculus genes, matched automatically to the figure's text: Itgam, Itgal, Jam3, Itgb2, Itgb4, Jam2, Itgb1, Mmp9, Apk, Cdh5

Caption: Leukocyte extravasation signaling. A schematic network of leukocyte extravasation signaling modified based on ingenuity pathway analysis software. Upregulated genes were labeled in red and downregulated genes were labeled in green. CAM, KRIT1 ankyrin repeat containing; CDH5, cadherin 5; CTNNA, catenin α1; ICAM, intercellular adhesion molecule; ITGAM, integrin subunit αM; ITGB2, integrin subunit β2; ITGB4, integrin subunit β4; ITGAL, integrin subunit αL; JAM, junctional adhesion molecule; MAPK, mitogen-activated protein kinase; MMP9, matrix metallopeptidase 9; TIMP, TIMP metallopeptidase inhibitor 1.
Paper: Ingenuity pathway analysis of human facet joint tissues: Insight into facet joint osteoarthritis. Chu Chen, et al. Exp Ther Med. 2020 Apr;19(4):2997-3008. PMC7086291, F2
Pathway figure: Leukocyte extravasation signaling
